4-aminobutanoate(in) + H(+)(in) = 4-aminobutanoate(out) + H(+)(out)
Rhea reaction RHEA:28915

Participants:
- 4-aminobutanoate [γ-aminobutyric acid zwitterion] (inside): CHEBI:59888; formula C4H9NO2, charge 0; SMILES [NH3+]CCCC(=O)[O-]
- H(+) [hydron] (inside): CHEBI:15378; formula H, charge 1; SMILES [H+]
- 4-aminobutanoate [γ-aminobutyric acid zwitterion] (outside): CHEBI:59888; formula C4H9NO2, charge 0; SMILES [NH3+]CCCC(=O)[O-]
- H(+) [hydron] (outside): CHEBI:15378; formula H, charge 1; SMILES [H+]
Reaction SMILES (left to right): [NH3+]CCCC(=O)[O-].[H+]>>[NH3+]CCCC(=O)[O-].[H+]
Status: approved, transport across a membrane, chemically balanced.
Gene Ontology function: GO:0015495 gamma-aminobutyric acid:proton symporter activity
Cross-references: Reactome R-HSA-428625.3; EcoCyc TRANS-RXN-57; MetaCyc TRANS-RXN-57

Enzymes curated in Swiss-Prot (12 proteins, 6 organisms):
- Arabidopsis thaliana (Mouse-ear cress): PROT1, Proline transporter 1 (P92961; physiological direction right-to-left; by similarity); PROT2, Proline transporter 2 (P92962; physiological direction right-to-left; experimental; PMID:10359089); AAP3, Amino acid permease 3 (Q39134; physiological direction right-to-left; experimental; PMID:10359089); LHT1, Lysine histidine transporter 1 (Q9FKS8; physiological direction right-to-left; experimental; PMID:16816136)
- Escherichia coli (strain K12): gabP, Gamma-aminobutyric acid permease (P25527; experimental; PMID:8297211)
- Mus musculus (Mouse): Slc36a2, Proton-coupled amino acid transporter 2 (Q8BHK3; experimental; PMID:11959859, PMID:15291811); Slc36a1, Proton-coupled amino acid transporter 1 (Q8K4D3; experimental; PMID:11959859)
- Rattus norvegicus (Rat): Slc36a2, Proton-coupled amino acid transporter 2 (Q8K415; by similarity); Slc36a1, Proton-coupled amino acid transporter 1 (Q924A5; experimental; PMID:11390972, PMID:12598615)
- Bacillus subtilis (strain 168): gabP, Gamma-aminobutyric acid permease (P46349; curator inference; PMID:8951816, PMID:9677314)
- Homo sapiens (Human): SLC36A2, Proton-coupled amino acid transporter 2 (Q495M3; by similarity); SLC36A1, Proton-coupled amino acid transporter 1 (Q7Z2H8; by similarity)

Literature: PMID:12893527, PMID:11959859
